NCOA1 (Homo sapiens): relations recorded in PhosphoSitePlus

NCOA1 has its phosphorylation controlled by CDK1 [PMID 21550420]; CDK2 [PMID 10660621, 11073973, 12163482, 19413330, 20068231, 20363803 and 16 more]; MAPK1 [PMID 10660621, 11073973, 12163482, 20068231, 21550420, 22617229 and 7 more]; MAPK3 [PMID 10660621, 11073973, 12163482, 21550420].